Tyrosine 3-monooxygenase (gene TH, UniProt P17289, BMDBP00388)

Organism: Bos taurus
Type: enzyme
EC: 1.14.16.2
General function: Amino acid transport and metabolism
Specific function: Plays an important role in the physiology of adrenergic neurons.

Associated metabolites
Tetrahydrobiopterin; L-Tyrosine; L-Dopa; 4a-Hydroxytetrahydrobiopterin

Pathways
Catecholamine biosynthesis; Dopamine biosynthesis; Dopamine from L-tyrosine: step 1/2